TMEM120A
Organism: Homo sapiens

Complexes listed under this subunit:
- TMEM120A x2 [PDB; PDB:7f3u, PDB:7n7p, PDB:7f3t, PDB:7f6v, PDB:7cxr]